Hexadimethrine Bromide
Homo sapiens, Comparative Toxicogenomics Database, MeSH D006583

Hexadimethrine Bromide results in decreased susceptibility to protein:
- FGF2 (PMID 21887340)
